3-deoxy-D-manno-octulosonate biosynthesis in Neisseria meningitidis serogroup C / serotype 2a (strain ATCC 700532 / DSM 15464 / FAM18)

Class: Carbohydrate biosynthesis

Sub-pathway: 3-deoxy-D-manno-octulosonate from D-ribulose 5-phosphate
Step 2 of 3: 2-dehydro-3-deoxyphosphooctonate aldolase, gene kdsA (NMC1218), UniProt A1KUB4, EC 2.5.1.55
  D-arabinose 5-phosphate + phosphoenolpyruvate + H2O = 3-deoxy-alpha-D-manno-2-octulosonate-8-phosphate + phosphate [RHEA:14053]
  Location: Cytoplasm
  Evidence for the pathway: by sequence model
